LIN28A (lin-28 RNA binding posttranscriptional regulator A)
Homo sapiens, CollecTRI2

Regulator class: DNA-binding transcription factor
Content: signed links from curated resources and from text mining of abstracts (ExTRI2); counts in brackets are statements of an increase or a decrease

Activated targets (63):
- AKT1 (AKT serine/threonine kinase 1): ExTRI2; PMID 37124491
- ANXA1 (annexin A1): ExTRI2; PMID 28569789
- AR (androgen receptor): ExTRI2 (7 up, 0 down); PMID 31215730, 26944953, 23790802, 24646498, 26714839
- ARHGEF25 (Rho guanine nucleotide exchange factor 25): ExTRI2 (2 up, 0 down); PMID 33381451
- ATG12 (autophagy related 12): ExTRI2 (2 up, 0 down); PMID 36382664
- ATG7 (autophagy related 7): ExTRI2; PMID 36382664
- BMAL1 (basic helix-loop-helix ARNT like 1): ExTRI2 (2 up, 0 down); PMID 30502053
- BMP4 (bone morphogenetic protein 4): ExTRI2; PMID 23255092
- BRCA1 (BRCA1 DNA repair associated): ExTRI2; PMID 30137214
- CD274 (CD274 molecule): ExTRI2 (5 up, 0 down); PMID 36609146, 37124491
- CD44 (CD44 molecule (IN blood group)): ExTRI2 (2 up, 0 down); PMID 32398961
- CDK2 (cyclin dependent kinase 2): ExTRI2; PMID 22467868, 31788115
- DNMT3A (DNA methyltransferase 3 alpha): ExTRI2; PMID 30481289
- EGF (epidermal growth factor): ExTRI2; PMID 32330554
- EGR2 (early growth response 2): ExTRI2; PMID 28569789
- ENAH (ENAH actin regulator): ExTRI2; PMID 26149387
- EPCAM (epithelial cell adhesion molecule): ExTRI2; PMID 28393933
- ERBB2 (erb-b2 receptor tyrosine kinase 2): ExTRI2 (2 up, 0 down); PMID 22713243, 25128063
- FBXL19 (F-box and leucine rich repeat protein 19): ExTRI2; PMID 31140103
- FOXH1 (forkhead box H1): ExTRI2 (2 up, 0 down); PMID 31712708
- GBA1 (glucosylceramidase beta 1): ExTRI2; PMID 38203497
- GLDC (glycine decarboxylase): ExTRI2; PMID 31562192
- HBG1 (hemoglobin subunit gamma 1): ExTRI2; PMID 26675483
- HIF1A (hypoxia inducible factor 1 subunit alpha): ExTRI2 (4 up, 0 down); PMID 36509142, 37177849
- HMGA2 (high mobility group AT-hook 2): ExTRI2 (6 up, 3 down); PMID 30624428, 30137214, 30016974, 28500786, 21456046, 33249080, 30926604, 23846349
- HNRNPA1 (heterogeneous nuclear ribonucleoprotein A1): ExTRI2; PMID 26714839
- HSBP1 (heat shock factor binding protein 1): ExTRI2 (2 up, 0 down); PMID 32398961
- IDO1 (indoleamine 2,3-dioxygenase 1): ExTRI2; PMID 36609146
- IGF1R (insulin like growth factor 1 receptor): ExTRI2; PMID 37124491
- IGF2BP1 (insulin like growth factor 2 mRNA binding protein 1): ExTRI2; PMID 24192035
- KRAS (KRas proto-oncogene, GTPase): ExTRI2 (3 up, 0 down); PMID 25638158, 20005451
- LIN28B (lin-28 RNA binding posttranscriptional regulator B): ExTRI2 (2 up, 0 down); PMID 36649308, 22263265
- MACC1 (MET transcriptional regulator MACC1): ExTRI2 (2 up, 0 down); PMID 29510730
- METAP2 (methionyl aminopeptidase 2): ExTRI2 (3 up, 0 down); PMID 33665193
- MIR107 (microRNA 107): ExTRI2; PMID 26158177, 26636340
- MIR30C1 (microRNA 30c-1): ExTRI2; PMID 28423547
- MMP2 (matrix metallopeptidase 2): ExTRI2 (2 up, 0 down); PMID 28587210
- MMP9 (matrix metallopeptidase 9): ExTRI2 (4 up, 0 down); PMID 28587210, 29393461, 34913237
- MTOR (mechanistic target of rapamycin kinase): ExTRI2 (2 up, 0 down); PMID 28582547
- MYC (MYC proto-oncogene, bHLH transcription factor): ExTRI2 (3 up, 0 down); PMID 26636340, 30531691, 27773931, 37124491
- NANOG (Nanog homeobox): ExTRI2 (3 up, 0 down); PMID 32398961, 26910839, 21631526
- NKX3-1 (NK3 homeobox 1): ExTRI2; PMID 23790802
- NOX4 (NADPH oxidase 4): ExTRI2; PMID 35813614
- NPEPPS (aminopeptidase puromycin sensitive): ExTRI2; PMID 23790802
- PCK2 (phosphoenolpyruvate carboxykinase 2, mitochondrial): ExTRI2 (2 up, 0 down); PMID 30636447
- PGP (phosphoglycolate phosphatase): ExTRI2; PMID 26636340
- POU5F1 (POU class 5 homeobox 1): ExTRI2 (6 up, 0 down); PMID 19966271, 26910839, 32398961, 28378634, 22162396, 25339690, 21631526
- PRDM1 (PR/SET domain 1): ExTRI2; PMID 19686677
- PROM1 (prominin 1): ExTRI2 (2 up, 0 down); PMID 32398961, 36649308
- RAN (RAN, member RAS oncogene family): ExTRI2 (2 up, 0 down); PMID 32398961
- RFX5 (regulatory factor X5): ExTRI2; PMID 31096145
- ROCK2 (Rho associated coiled-coil containing protein kinase 2): ExTRI2; PMID 30266988
- RUNX2 (RUNX family transcription factor 2): ExTRI2; PMID 35601075
- SIRT1 (sirtuin 1): ExTRI2 (2 up, 0 down); PMID 37724283, 27693787
- SNHG14 (small nucleolar RNA host gene 14): ExTRI2; PMID 32527996
- SOX2 (SRY-box transcription factor 2): ExTRI2 (2 up, 1 down); PMID 26910839, 30661985, 23884650
- SREBF1 (sterol regulatory element binding transcription factor 1): ExTRI2; PMID 31379107
- STAT3 (signal transducer and activator of transcription 3): ExTRI2; PMID 34572725
- TNFRSF1B (TNF receptor superfamily member 1B): ExTRI2 (2 up, 0 down); PMID 30734494
- VASP (vasodilator stimulated phosphoprotein): ExTRI2; PMID 31754343
- VEGFA (vascular endothelial growth factor A): ExTRI2; PMID 31609010
- VEGFC (vascular endothelial growth factor C): ExTRI2; PMID 29393461
- ZFP36 (ZFP36 zinc finger CCCH-type): ExTRI2; PMID 28569789

Repressed targets (24):
- EGR1 (early growth response 1): ExTRI2; PMID 37453484
- H2AX (H2A.X variant histone): ExTRI2 (1 up, 1 down); PMID 23840685, 26687759
- KDM4C (lysine demethylase 4C): ExTRI2 (1 up, 1 down); PMID 31415216
- CDKN1A (cyclin dependent kinase inhibitor 1A): ExTRI2 (1 up, 1 down); PMID 22808086, 23840685
- MIR31 (microRNA 31): ExTRI2; PMID 29380422
- CGA (glycoprotein hormones, alpha polypeptide): ExTRI2; PMID 24006280
- FBXW7 (F-box and WD repeat domain containing 7): ExTRI2; PMID 28949784
- LAMP1 (lysosome associated membrane protein 1): ExTRI2; PMID 29749495
- MIR182 (microRNA 182): ExTRI2; PMID 30137214
- MIR150 (microRNA 150): ExTRI2; PMID 23079661
- ARID3A (AT-rich interaction domain 3A): ExTRI2 (1 up, 1 down); PMID 31415216
- ARID3B (AT-rich interaction domain 3B): ExTRI2 (1 up, 1 down); PMID 31415216
- LARS2 (leucyl-tRNA synthetase 2, mitochondrial): ExTRI2 (0 up, 2 down); PMID 36436798
- PDK1 (pyruvate dehydrogenase kinase 1): ExTRI2; PMID 25301052, 32560271
- MIRLET7D (microRNA let-7d): ExTRI2 (0 up, 2 down); PMID 33302295, 22545159
- MIRLET7G (microRNA let-7g): ExTRI2 (0 up, 2 down); PMID 37433785, 25638158, 23846349, 37868985, 23065559
- OGG1 (8-oxoguanine DNA glycosylase): ExTRI2 (1 up, 1 down); PMID 33412215
- IL6 (interleukin 6): ExTRI2 (2 up, 2 down); PMID 23545322, 30016974, 37124491, 24499937, 34572725
- KIF5A (kinesin family member 5A): ExTRI2; PMID 38028604
- MALAT1 (metastasis associated lung adenocarcinoma transcript 1): ExTRI2; PMID 29204769
- BCL2L1 (BCL2 like 1): ExTRI2 (0 up, 2 down); PMID 24970027, 29393430
- YAP1 (Yes1 associated transcriptional regulator): ExTRI2; PMID 35102250
- H19 (H19 imprinted maternally expressed transcript): ExTRI2; PMID 28102845, 29954239
- MIRLET7C (microRNA let-7c): ExTRI2; PMID 37433785, 29954239

Targets with no sign in the literature, given a positive sign by the database's default rules (21):
- PRAME (PRAME nuclear receptor transcriptional regulator): ExTRI2; PMID 27441500
- DKK1 (dickkopf Wnt signaling pathway inhibitor 1): ExTRI2; PMID 32072603
- CDC25A (cell division cycle 25A): ExTRI2, TRRUST; PMID 22467868
- CDK4 (cyclin dependent kinase 4): ExTRI2; PMID 19147696
- MIRLET7A2 (microRNA let-7a-2): ExTRI2; PMID 25378324
- CCNA2 (cyclin A2): ExTRI2; PMID 19147696
- CFAP251 (cilia and flagella associated protein 251): ExTRI2; PMID 31140103
- TRIM71 (tripartite motif containing 71): ExTRI2; PMID 31806618
- CENPE (centromere protein E): ExTRI2; PMID 34868981
- BGLAP (bone gamma-carboxyglutamate protein): ExTRI2; PMID 35601075
- RRM2 (ribonucleotide reductase regulatory subunit M2): ExTRI2; PMID 23335963
- CCND1 (cyclin D1): ExTRI2, TRRUST; PMID 22467868
- DPPA3 (developmental pluripotency associated 3): ExTRI2; PMID 30481289
- CTNNB1 (catenin beta 1): ExTRI2; PMID 32072603
- TRIM28 (tripartite motif containing 28): ExTRI2; PMID 35262736
- SP7 (Sp7 transcription factor): ExTRI2; PMID 35601075
- SPP1 (secreted phosphoprotein 1): ExTRI2; PMID 35601075
- RELA (RELA proto-oncogene, NF-kB subunit): ExTRI2; PMID 23728999
- MIR98 (microRNA 98): ExTRI2; PMID 37433785
- IGF2 (insulin like growth factor 2): ExTRI2; PMID 25794352, 19477633
- TLR4 (toll like receptor 4): ExTRI2; PMID 35955552
